Organism: Homo sapiens
Assembly: Heterotetramer

Components:
RBX1 (E3 ubiquitin-protein ligase RBX1, UniProt P62877), 1 copy
ERCC8 (DNA excision repair protein ERCC-8, UniProt Q13216), 1 copy
CUL4B (Cullin-4B, UniProt Q13620), 1 copy
DDB1 (DNA damage-binding protein 1, UniProt Q16531), 1 copy

EC: 2.3.2.27
PDB structures: 4A11
Evidence: biological system reconstruction evidence based on inference from background scientific knowledge used in manual assertion (ECO:0005547)
References: PMID 22118460

Complex: CRL4-ERCC8 E3 ubiquitin ligase complex, CUL4B variant
Complex Portal accession: CPX-2758

E3 ubiquitin ligase which catalyzes the transfer of ubiquitin from an E2 enzyme to a substrate bound to a substrate receptor ERCC8. The complex is is active in the transcription coupled branch of nucleotide excision repair through the ubiquitination and subsequent proteasomal degradation of ERCC6 (Q03468) in a UV-dependent manner. This enables the recovery of RNA synthesis after transcription-coupled repair. ERRC6 is a component of the B-WICH chromatin remodelling complex (CPX-1099).

Properties: The cullin protein (CUL4A/B) acts as an assembly factor that provides a scaffold for assembly of a RING box-domain protein (RBX1), the adaptor protein (DDB1) and a substrate receptor known as a DCAFs (DDB1 and Cullin4-Associated Factor) recruited by DDB1 which in turn recognize specific substrate proteins for ubiquitination. DDB1 uses one of its three beta-propeller domains to anchor to the N-terminal region of CUL4 whilst the other two form an interwoven double-propeller U-shaped fold which provide a binding surface for DCAF proteins.

Gene Ontology: Cul4B-RING E3 ubiquitin ligase complex (GO:0031465); nucleotide-excision repair complex (GO:0000109); ubiquitin binding (GO:0043130); ubiquitin protein ligase activity (GO:0061630); nucleotide-excision repair (GO:0006289)